alpha-amylase (EC 3.2.1.1): catalytic mechanism

Alpha-amylase catalyses the hydrolysis of internal alpha-glucosidic linkages in starch and other related oligo- and polysaccharides. These enzymes are widespread among the higher plants, animals and micro-organisms. Cereal alpha-amylases play an important role in the production of beer and other alcoholic beverages. In humans, alpha-amylase is present in salivary and pancreatic secretions. Human pancreatic alpha-amylase (HPA) is a 496 amino acid single polypeptide chain which binds to essential calcium and chloride ions, and is responsible for the hydrolysis of the partially digested starch (smaller oligosaccharides) reaching the gut, into glucose. Inhibition of HPA provides an effective target for the treatment of diabetes.
Reference protein: Alpha-amylase type B isozyme, AMY1.2 (P04063) of Hordeum vulgare (Barley)
Reaction: water (CHEBI:15377) + alpha-maltose (CHEBI:18167) => 2 alpha-D-glucose (CHEBI:17925)

Catalytic residues:
- Asp203 (Asp179 in PDB 1amy chain A, CATH 3.20.20.80): covalent catalysis
- Asp313 (Asp289 in PDB 1amy chain A, CATH 3.20.20.80): electrostatic stabiliser, hydrogen radical acceptor, proton shuttle (general acid/base)
- Glu228 (Glu204 in PDB 1amy chain A, CATH 3.20.20.80): hydrogen radical acceptor, proton shuttle (general acid/base)

Mechanism proposal 1 (rating 3 of 3): This reaction occurs via a double displacement mechanism involving the formation and hydrolysis of a covalent beta-glycosyl enzyme intermediate. Formation of the intermediate involves attack at the sugar anomeric centre by a nucleophilic Asp 179 side chain. This is assisted by general acid catalysis of Glu 204 and Asp 289. The covalent glycosyl intermediate undergoes general base catalysed hydrolysis via attack of nucleophilic water at the anomeric centre, again catalysed by Glu 204 and Asp 289. (Glu 204 and Asp 289 side chains deprotonate the water, activating it towards nucleophilic attack). These residues also form hydrogenbonds to the water molecule. This leads to an oxocarbenium ion-like transition state, which goes on to form the deglycosylated product.
Step 1. Nucleophilic attack at the sugar anomeric centre by Asp179 side chain. This is assisted by general acid catalysis by Glu204 and Asp289. H atoms omitted for clarity.
Step 2. The covalent glycosyl intermediate undergoes general base catalysed hydrolysis via attack of nucleophilic water at the anomeric centre, again catalysed by Glu204 and Asp289. These residues also form hydrogen bonds to the molecule. This leads to a oxocarbenium ion-like transition state, which forms the deglycosylated product.
Chemical components: bimolecular nucleophilic addition, enzyme-substrate complex formation, overall product formed, hydrolysis, enzyme-substrate complex cleavage, intermediate formation, proton transfer
References: Mechanistic analyses of catalysis in human pancreatic alpha-amylase: detailed kinetic and structural studies of mutants of three conserved carboxylic acids. (PMID:11914097); Structures and mechanisms of glycosyl hydrolases (PMID:8535779); Crystal and molecular structure of barley alpha-amylase. (PMID:8196040); Subsite Mapping of the Human Pancreatic α-Amylase Active Site through Structural, Kinetic, and Mutagenesis Techniques†,‡ (PMID:10769135); Molecular structure of a barley α-amylase-inhibitor complex: implications for starch binding and catalysis (PMID:9571044); Formation of covalent β-linked carbohydrate–enzyme intermediates during the reactions catalyzed by α-amylases (PMID:17123489); Establishing the catalytic mechanism of human pancreatic α-amylase with QM/MM methods. (PMID:26575550)
